Reaction class: C1a-C2a:*-*:C2c-C2y; C1b-C2y:O2b+*+*-*+C1y+C1y:C2b-C2x; C2b-C1y:*-C2y:C1b+C2c-C1x+C1c; C2b-C1y:*-C2y:C1b+C2c-C1x+C1y; C2c-C1c:*-*:C1a+C1b+C2b-C1a+C1b+C1y; C2c-C1y:*-*:C1a+C1b+C2b-C1a+C1x+C1y
KEGG reaction class RC02601 (atom-type changes at the reaction centre, the different atoms and the matched atoms)

Substrate-product pairs
* Geranylgeranyl diphosphate / Elisabethatriene

Reactions
* Geranylgeranyl diphosphate <=> Elisabethatriene + Diphosphate (R09685)
